RGS16 (Homo sapiens): relations recorded in Comparative Toxicogenomics Database
This database curates links between chemicals and genes. Its gene-to-gene pairs are inferred by rule, often only because both genes are linked to the same chemical, so the cited papers may not show a direct effect.

RGS16 has its expression controlled by ESR1 [PMID 19059307]; GPER1 [PMID 19153601]; TGFB1 [PMID 30165855].
RGS16 is affected by (-)-demecolcine [PMID 23649840]; (S)-colchicine [PMID 24211769]; 1-fluoro-2,4-dinitrobenzene [PMID 23999411]; 15-acetyldeoxynivalenol [PMID 23792671]; 17beta-estradiol [PMID 19153601, 28476547, 30165855]; 5-fluorouracil [PMID 15205334]; 8-Br-cAMP [PMID 22079614]; CGP 52608 [PMID 28238834]; Copper [PMID 24690739]; Delta(9)-tetrahydrocannabinol [PMID 26504004]; Lasiocarpine [PMID 32234424]; Licochalcone B [PMID 33647349]; N(6)-dimethylallyladenine [PMID 16129123]; N(alpha)-methyl-L-tryptophan [PMID 31054353]; N-Nitrosopyrrolidine [PMID 32234424]; N-methyl-4-phenylpyridinium [PMID 24810058]; S-(1,2-dichlorovinyl)-L-cysteine [PMID 35811015]; Silver [PMID 28959546]; Vincristine [PMID 23649840]; Zinc deficiency [PMID 18593933]; acrylamide [PMID 32763439]; adenine [PMID 24211769]; afimoxifene [PMID 19153601]; aflatoxin B1 [PMID 22100608, 25378103, 32234424]; aldehyde [PMID 25014914].
RGS16 is affected by all-trans-retinoic acid [PMID 15498508, 16012519, 16129123, 20530235, 21934132, 23724009 and 1 more]; benzo[a]pyrene [PMID 32234424]; benzoates [PMID 29472718]; bis(2-ethylhexyl) phthalate [PMID 31163220]; bisphenol A [PMID 25181051, 27685785, 32145629]; butanal [PMID 26079696]; cadmium atom [PMID 31738976]; calcitriol [PMID 26485663]; cisplatin [PMID 27392435, 27594783]; copper(II) sulfate [PMID 19549813]; curcumin [PMID 17198877]; cyclosporin A [PMID 19770486, 20106945, 22147139, 27989131]; dinophysistoxin 1 [PMID 21853993, 28939011]; disulfiram [PMID 24690739]; doxorubicin [PMID 15205334, 30031762]; ethyl methanesulfonate [PMID 23649840]; formaldehyde [PMID 17938736, 23649840]; genistein [PMID 15256057]; hydrogen peroxide [PMID 20044591]; hydroxyurea [PMID 24211769]; lipopolysaccharide [PMID 19588733, 35811015]; melphalan [PMID 22363485]; menadione [PMID 20044591]; methyl methanesulfonate [PMID 23649840]; methylisothiazolinone [PMID 31629900].
RGS16 is affected by methylmercury chloride [PMID 28001369, 31378766, 34089799]; mitomycin C [PMID 24211769]; naphthoquinone [PMID 23811387]; nickel atom [PMID 24768652, 25583101]; nickel sulfate [PMID 16780908]; paracetamol [PMID 21420995, 29067470, 33387578]; pentanal [PMID 26079696]; phenobarbital [PMID 19159669, 23091169]; phorbol 13-acetate 12-myristate [PMID 31068361]; propanal [PMID 26079696]; protein kinase inhibitor [PMID 28003376]; raloxifene hydrochloride [PMID 19059307]; silicon dioxide [PMID 23806026, 25895662]; sodium arsenite [PMID 29301061]; sulindac sulfide [PMID 16184548]; sunitinib [PMID 31533062]; tamibarotene [PMID 15498508]; tamoxifen [PMID 19059307]; theophylline [PMID 16083514]; tunicamycin [PMID 29453283]; valproic acid [PMID 23179753, 24935251, 27645313].
RGS16 is in a complex with RORA.